DNASE1 (deoxyribonuclease I)
Signalling relations curated in SPIKE. Organism: Homo sapiens.

- Interacts with: ACTA1 [PMID 2395459]